Type: complex
Organism: Homo sapiens

Curated causal relations that act on it:
LAMA1 (Laminin subunit alpha-1) is a component of [this complex].
  Evidence (PMID 7496033): [this complex] is an extracellular matrix protein composed of three polypeptide chains that are designated alpha 1, beta 1, and gamma 1.

LAMB1 (Laminin subunit beta-1) is a component of [this complex].
  Evidence (PMID 7496033): [this complex] is an extracellular matrix protein composed of three polypeptide chains that are designated alpha 1, beta 1, and gamma 1.

LAMC1 (Laminin subunit gamma-1) is a component of [this complex].
  Evidence (PMID 7496033): [this complex] is an extracellular matrix protein composed of three polypeptide chains that are designated alpha 1, beta 1, and gamma 1.

Regulated entity: Laminin-1
Identifier: SIGNOR-C183
Members: LAMB1, LAMC1, LAMA1